The Mechanical Nociceptor, Piezo (Piezo) Family (TC 1.A.75)
===========================================================

Transporter Classification Database family. Class 1: Channels/Pores; subclass 1.A: α-Type Channels.

Mechanical stimuli drive many physiological processes, including touch and pain sensation, hearing, and blood pressure regulation. Mechanically activated (MA) cation channel activities have been recorded in many cells. Coste et al. (2010) characterized a rapidly adapting MA current in a mouse neuroblastoma cell line. Expression profiling and RNA interference knockdown of candidate genes identified Piezo1 (Fam38A) to be required for MA currents in these cells. Piezo1 and related Piezo2 (Fam38B) are vertebrate multipass transmembrane proteins with homologs in invertebrates, plants, and protozoa. Overexpression of mouse Piezo1 or Piezo2 induced two kinetically distinct MA currents. Piezos are expressed in several tissues, and knockdown of Piezo2 in dorsal root ganglia neurons specifically reduced rapidly adapting MA currents. Coste et al. (2010) proposed that Piezos are components of MA cation channels. Mouse piezo1 is involved in vacular system development, while piezo2 is concerned with touch sensitization (Coste et al. 2015). Ion-permeation properties are conferred by the C-terminal region, and a glutamate residue within a conserved region adjacent to the last two putative TMSs, when mutated, affects unitary conductance and ion selectivity, and modulates pore block (Coste et al. 2015). Mutations in PIEZO2 contribute to Gordon syndrome, Marden-Walker syndrome and distal arthrogryposis, and a bioinformatics analysis of relevant mechanisms has appeared (Ma et al. 2019). Hereditary Xerocytosis (HX) is an autosomal dominantly inherited congenital hemolytic anemia associated with erythrocyte dehydration due to decreased intracellular potassium content resulting in increased mean corpuscular hemoglobin concentration. The affected members of HX families show compensated anemia with splenomegaly, hemosiderosis, and perinatal edema but are in large part transfusion independent. Functional studies show a link between mutations in mechanosensitive ion channel, encoded by PIEZO1 gene and the HX (de Meira Oliveira et al. 2020). The nematode, Caenorhabditis elegans has a single PIEZO ortholog (pezo-1) predicted to have 12 isoforms (Hughes et al. 2022). The Piezo1 ion channel is believed to play a role in glaucoma iinvolving mechanical stress (Chen et al. 2022). Land plant PIEZOs diverged from their animal homologs, both in function and subcellular localization, appearing to serve as vacuolar mecanosensors that promote membrane invagination in tip-growing cells (Radin et al. 2021). The Piezo channel is central to the mechano-sensitive channel complex in the mammalian inner ear (Lee et al. 2023).

Ion channels have a role in neuronal mechanotransduction in invertebrates, but functional conservation of these ion channels in mammalian mechanotransduction is not observed. For example, no mechanoreceptor potential C (NOMPC), a member of transient receptor potential (TRP) ion channel family, acts as a mechanotransducer in Drosophila melanogaster and Caenorhabditis elegans, and it has no orthologues in mammals. Degenerin/epithelial sodium channel (DEG/ENaC) family members are mechanotransducers in C. elegans and potentially in D. melanogaster. However, a direct role of its mammalian homologues in sensing mechanical force has not been shown. Piezo1 (also known as Fam38a) and Piezo2 (also known as Fam38b) are components of mechanically activated channels in mammals. Members of the Piezo family are evolutionarily conserved transmembrane proteins. Kim et al. (2012) studied the physiological role of the single Piezo member in D. melanogaster (Dmpiezo; also known as CG8486). Dmpiezo expression induces mechanically activated currents, similar to its mammalian counterparts. Behavioural responses to noxious mechanical stimuli were severely reduced in Dmpiezo knockout larvae, whereas responses to another noxious stimulus or touch were not affected. Knocking down Dmpiezo in sensory neurons that mediate nociception and express the DEG/ENaC ion channel pickpocket (ppk) was sufficient to impair responses to noxious mechanical stimuli. Furthermore, expression of Dmpiezo in these same neurons rescued the phenotype of the constitutive Dmpiezo knockout larvae. Accordingly, electrophysiological recordings from ppk-positive neurons revealed a Dmpiezo-dependent, mechanically activated current. Kim et al. (2012) found that Dmpiezo and ppk function in parallel pathways in ppk-positive cells, and that mechanical nociception is abolished in the absence of both channels. These data demonstrated the physiological relevance of the Piezo family in mechanotransduction in vivo, supporting a role of Piezo proteins in mechanosensory nociception. Membrane tension is not a mediator of long-range intracellular signaling, but local variations in tension mediate distinct processes in sub-cellular domains (Shi et al. 2018).

Piezo channels are ~2000 - 3000 aas long, have 34 - 42 TMSs, and appear to assemble into trimers, requiring no other proteins for activity. They have a reversal potential around 0 mV and show voltage dependent inactivation. The channel is constitutively active in liposomes, indicating that no cytoskeletal elements are required. Heterologous expression of the Piezo protein can create mechanical sensitivity in otherwise insensitive cells. Piezo1 currents in outside-out patches are blocked by the extracellular MSC inhibitor peptide GsMTx4. Both enantiomeric forms of GsMTx4 inhibited channel activity in a manner similar to endogenous mechanical channels. Piezo1 can adopt a tonic (non-inactivating) form with repeated stimulation. The transition to the non-inactivating form generally occurs in large groups of channels, indicating that the channels exist in domains, and once the domain is compromised, the members simultaneously adopt new properties. Piezo proteins are associated with physiological responses in cells, such as the reaction to noxious stimulus of Drosophila larvae. Piezo1 is also essential for the removal of extra cells without apoptosis. Piezo1 mutations have been linked to the pathological response of red blood cells in a genetic disease called Xerocytosis (Gottlieb and Sachs, 2012). MyoD (myoblast determination; Uniprot acc. # P15172; of 320 aas; also called BHLHC1, Myf3 and MYOD1) family inhibitor proteins (MDFIC and MDFI) are PIEZO1/2 interacting partners (Zhou et al. 2023). These transcriptional regulators bind to PIEZO1/2 channels, regulating channel inactivation. Using single-particle cryoEM, the interaction site in MDFIC to a lipidated, C-terminal helix that inserts laterally into the PIEZO1 pore module has been proposed (Zhou et al. 2023). These Piezo-interacting proteins fit all the criteria for auxiliary subunits, contribute to explaining the vastly different gating kinetics of endogenous Piezo channels observed in many cell types, and elucidate mechanisms potentially involved in human lymphatic vascular disease.

Piezo homologues appear to consist of up to 9 (or sometimes 10) repeat domains, each with 4 TMSs. However at the C-termini of these proteins is an addition 3 or 4 TMSs in a DUF3595 domain. These proteins can be found in a wide range of eukaryotes (animals, plants, protozoa, slime molds, ciliates etc.) but not prokaryotes. Mouse Piezo1 (TC# 1.A.75.1.14) possesses a 38-transmembrane-helix topology with mechanotransduction components that enable a lever-like mechanogating mechanism, determined by cryoEM (Zhao et al. 2018). These channels may sense membrane tension through changes in the local curvature of the membrane (Liang and Howard 2018). However, piezo channels are biochemically and functionally tethered to the actin cytoskeleton via the cadherin-beta-catenin mechanotransduction complex, whose perturbation impairs Piezo-mediated responses. Mechanistically, the adhesive extracellular domain of E-cadherin interacts with the cap domain of Piezo1, which controls the transmembrane gate, while its cytosolic tail might interact with the cytosolic domains of Piezo1, which are in close proximity to its intracellular gates, allowing a direct focus of adhesion-cytoskeleton-transmitted force for gating (Wang et al. 2022). Mulhall et al. 2023 observed the conformational dynamics of the blades of individual PIEZO1 molecules in a cell using nanoscopic fluorescence imaging. Compared with previous structural models of PIEZO1, the authors showed that the blades are significantly expanded at rest by the bending stress exerted by the plasma membrane. The degree of expansion varied dramatically along the length of the blade, where decreased binding strength between subdomains could explain increased flexibility of the distal blade. Using chemical and mechanical modulators of PIEZO1, Mulhall et al. 2023 showed that blade expansion and channel activation are correlated. Their findings help to uncover how PIEZO1 is activated in a native environment. Piezo channels play a role in the osteoarticular system (Chen et al. 2024).

Ge et al. 2015 determined the cryo-EM structure of the full-length (2,547 amino acids) mouse Piezo1 (Piezo1) at a resolution of 4.8 Å. Piezo1 forms a trimeric propeller-like structure (about 900 kilodaltons), with the extracellular domains resembling three distal blades and a central cap. The transmembrane region has 14 apparently resolved segments per subunit. These segments form three peripheral wings and a central pore module that encloses a potential ion-conducting pore. The rather flexible extracellular blade domains are connected to the central intracellular domain by three long beam-like structures. This trimeric architecture suggests that Piezo1 may use its peripheral regions as force sensors to gate the central ion-conducting pore (Ge et al. 2015). In the intracellular region, three long beam-like domains ( approximately 80Å in length) support the whole transmembrane region and connect the mobile peripheral regions to the central pore module. This design suggests that the trimeric mPiezo1 may mechanistically function by similar principles as how propellers sense and transduce force to control ion conductivity (Li et al. 2017). Local substrate stiffness is one of the major mechanical inputs for tissue organization during its development and remodeling. Epithelial cells sense local stiffness via Piezo1-mediated cytoskeletal reorganization (Jetta et al. 2023). The role of mechanosensitive ion channels in sexual behavior has been unveiled (George and Abraira 2023). Increased keratinocyte activity and PIEZO1 signaling contribute to paclitaxel-induced mechanical hypersensitivity (Mikesell et al. 2024).

Piezo1 and Piezo2 mediate touch perception, proprioception and vascular development. Saotome et al. 2017 also reported a high-resolution cryo-electron microscopy structure of the mouse Piezo1 trimer. The detergent-solubilized complex adopts a three-blade propeller shape with a curved transmembrane region containing at least 26 TMSs per protomer. The flexible propeller blades can adopt distinct conformations and consist of a series of four-transmembrane helix bundles termed 'Piezo repeats'. Carboxy-terminal domains line the central ion pore, and the channel is closed by constrictions in the cytosol. A kinked helical beam and anchor domain link the Piezo repeats to the pore, and are poised to control gating allosterically (Saotome et al. 2017). PIEZO1 targeting in macrophages boosts phagocytic activity and foam cell apoptosis in atherosclerosis (Pourteymour et al. 2024). PIEZO-dependentmechanosensing is essential for intestinal stem cell fate determination and maintenance (Baghdadi et al. 2024), and phosphorylation of Piezo1 at serine-1612, regulates its mechanosensitivity and in vivo mechanotransduction function (Zhang et al. 2024).

The mouse Piezo1 possesses a 38-TMS topology with a central ion-conducting pore, three peripheral blade-like structures, and three 90-Å-long intracellular beam-resembling structures that bridge the blades to the pore. Wang et al. 2018 identified a set of Piezo1 chemical activators, termed Jedi, which activates Piezo1 through the extracellular side of the blade, indicating long-range allosteric gating. Jedi-induced activation requires the key mechanotransduction components, including the two extracellular loops in the distal blade and the two leucine residues in the proximal end of the beam. Thus, Piezo1 employs the peripheral blade-beam-constituted lever-like apparatus as a transduction pathway for long-distance mechano- and chemical-gating of the pore (Wang et al. 2018).

Piezo1 and Piezo2 assemble as transmembrane triskelions to combine exquisite force sensing with regulated calcium influx. They are important for endothelial shear stress sensing and secretion, Nitric oxide generation, vascular tone, angiogenesis, atherosclerosis, vascular permeability and remodeling, blood pressure regulation, insulin sensitivity, exercise performance, and baroreceptor reflex, and possibly the functioning of cardiac fibroblasts and myocytes. Human genetic analysis points to significance in lymphatic disease, anemia, varicose veins, and potentially heart failure, hypertension, aneurysms, and stroke. These channels appear to be versatile force sensors (Beech and Kalli 2019). Roles of Piezo1 in chronic inflammatory diseases have been reviewed (Yang et al. 2025).

The Piezo1 channel is a key trabecular meshwork (TM) transducer of tensile stretch, shear flow and pressure. Its activation results in intracellular signals that alter organization of the cytoskeleton and cell-extracellular matrix contacts and modulate the trabecular component of aqueous outflow, whereas another channel, TRPV4, mediates a delayed mechanoresponse. TM mechanosensitivity utilizes kinetic, regulatory and functionally distinct pressure transducers to inform the cells about force-sensing. Piezo1 controls shear flow sensing, calcium homeostasis, cytoskeletal dynamics and pressure-dependent outflow (Yarishkin et al. 2020). Piezo1 channels have curved transmembrane domains, called arms, that create a convex membrane deformation, or footprint, which is predicted to flatten in response to increased membrane tension (Jiang et al. 2021). Due to the intrinsic bending rigidity of the membrane, the overlap of neighboring Piezo1 footprints produces a flattening of the Piezo1 footprints and arms. This tension-independent flattening is accompanied by gating motions that open an activation gate in the pore. This open state recapitulates experimentally obtained ionic selectivity, unitary conductance, and mutant phenotypes. Tracking ion permeation along the open pore reveals the presence of intracellular and extracellular fenestrations acting as cation-selective sites. Simulations also reveal multiple potential binding sites for phosphatidylinositol 4,5-bisphosphate (Jiang et al. 2021).

Structural designs and mechanogating mechanisms of Piezo channels have been reviewed (Jiang et al. 2021). Piezo channels, including Piezo1 and Piezo2 in mammals, serve as mechanotransducers in various cell types and consequently governs fundamental pathophysiological processes ranging from vascular development to the sense of gentle touch and tactile pain. Piezo1/2 possesses a unique 38-TMS helix topology and forms a homotrimeric propeller-shaped structure comprising a central ion-conducting pore and three peripheral mechanosensing blades. The unusually curved TM region of the three blades shapes a signature nano-bowl configuration with the potential to generate large in-plane membrane area expansion, which might confer exquisite mechanosensitivity to Piezo channels. Jiang et al. 2021 reviewed the understanding of Piezo channels with a particular focus on their unique structural designs and elegant mechanogating mechanisms.

Membrane stretching causes Piezo1 to flatten and expand its blade region, resulting in tilting and lateral movement of the pore lining transmembrane helices 37 and 38 (De Vecchis et al. 2021). This is associated with opening of the channel and movement of lipids out of the pore region. Due to the rather loose packing of the Piezo1 pore region, movement of the lipids outside the pore region is critical for opening of the pore. Simulations suggest synchronous flattening of the Piezo1 blades during Piezo1 activation. The flattened structure lifts the C-terminal extracellular domain up, exposing it more to the extracellular space. Thus, it is the blade region of Piezo1 that senses tension in the membrane because pore opening failed in the absence of the blades. Upon opening, water molecules occupy lateral fenestrations in the cytosolic region of Piezo1 which might be likely paths for ion permeation (De Vecchis et al. 2021).

Mechanical cues are crucial for vascular development and the proper differentiation of various cell types. Piezo1 and Piezo2 are mechanically activated cationic channels expressed in various cell types, especially in vascular smooth muscle and endothelial cells (Shah et al. 2021). Each such protein is a homotrimeric complex that regulates calcium influx. Local blood flow associated shear stress, in addition to blood pressure associated cell membrane stretching are key Piezo channel activators. There is increasing evidence that piezo channels are significant in myocytes, cardiac fibroblast, vascular tone maintenance, atherosclerosis, hypertension, NO generation, and baroreceptor reflex. Shah et al. 2021 reviewed the role of Piezo channels in cardiovascular development and its associated clinical disorders, emphasizing piezo channel modulators. Increased keratinocyte activity and PIEZO1 signaling contribute to paclitaxel-induced mechanical hypersensitivity (Mikesell et al. 2024).

Radin et al. 2021 investigated PIEZO function in tip-growing cells in the moss Physcomitrium patens and the flowering plant Arabidopsis thaliana. PpPIEZO1 and PpPIEZO2 redundantly contribute to the normal growth, size, and cytoplasmic calcium oscillations of caulonemal cells. Both PpPIEZO1 and PpPIEZO2 localized to vacuolar membranes. Loss-of-function, gain-of-function, and overexpression mutants revealed that moss PIEZO homologs promote increased complexity of vacuolar membranes through tubulation, internalization, and/or fission. Arabidopsis PIEZO1 also localized to the tonoplast and is required for vacuole tubulation in the tips of pollen tubes. Radin et al. 2021 proposed that in plant cells, the tonoplast has more freedom of movement than the plasma membrane, making it a more effective location for mechanosensory proteins.

The gastrointestinal (GI) tract is actively involved in mechanical processes, where it detects forces via a mechanosensation mechanism. dependent on specialized cells termed mechanoreceptors, which convert mechanical forces into electrochemical signals via mechanosensors. Mechanosensitive Piezo1 and Piezo2 respond to GI mechanical forces by altering transmembrane ionic currents, as in epithelial cells, enterochromaffin cells, and intrinsic and extrinsic enteric neurons. Guo et al. 2024 reviewed recent research advances on mechanosensitive Piezo channels in GI physiology and pathology. Specifically, the latest insights on the role of Piezo channels in the intestinal barrier, GI motility, and intestinal mechanosensation are summarized, and an overview of Piezo channels in the pathogenesis of GI disorders, including irritable bowel syndrome, inflammatory bowel disease, and GI cancers, is provided.

The transport reaction catalyzed by Piezo family members is:

cations (in) ⇌ cations (out)